3-3-HAAs (cpd21992) in ModelSEED biochemistry

formula C8H11O5R2, charge -1; SMILES *C[C@@H](O)CC(=O)O[C@H](C*)CC(=O)[O-]

Synonyms: a 3-(3-hydroxyalkanoyloxy)alkanoate

MetaCyc 3-3-HAAs

Formed in:
- 2 (R)-3-Hydroxyacyl-[acyl-carrier protein] <=> 2 ACP + 3-3-HAAs (rxn22122)
- H2O + 2 (R)-3-Hydroxyacyl-[acyl-carrier protein] <=> H+ + 2 ACP + 3-3-HAAs (rxn43776)
Consumed in:
- dTDP-rhamnose + 3-3-HAAs <=> H+ + dTDP + Mono-Rhamnolipids (rxn22123)